Type: synthetic organic

Targets:
1. Excitatory amino acid transporter 2 [SLC1A2] (inhibitor, inhibition, non-selective; pKB 5.5; human; PMID 9145919)
2. GluK1 [Grik1] (agonist; pKi 9.2; rat; PMID 18578478)
3. GluK1 [GRIK1] (agonist, full agonist, non-selective; pKi 8.5; human; PMID 10821708)
4. GluK2 [Grik2] (agonist; pKi 7.8-8.0; rat; PMID 8996224, 18578478)
5. GluK2 [GRIK2] (agonist; pKi 8.0; human; PMID 10821708)
6. GluK2 [Grik2] (agonist, full agonist, non-selective; pIC50 7.7; rat; PMID 8996224)
7. GluK3 [Grik3] (agonist, full agonist, non-selective; pKi 8.2; rat; PMID 18578478)
8. GluK4 [GRIK4] (agonist, full agonist, non-selective; human)
9. GluK5 [GRIK5] (agonist, full agonist, non-selective; human)

Ligand: SYM2081